Organism: Escherichia coli K-12 MG1655
EC: 1.-.-.-
Location: Cell inner membrane; Multi-pass membrane protein
General function: Involved in NADH dehydrogenase (ubiquinone) activity
Specific function: Specific function unknown

Metabolites:
Carbon dioxide; Formic acid; Hydrogen (gas); Hydrogen ion

Gene Ontology:
Function: catalytic activity; NADH dehydrogenase (quinone) activity; NADH dehydrogenase (ubiquinone) activity; NADH dehydrogenase activity; oxidoreductase activity; oxidoreductase activity, acting on NADH or NADPH
Process: ATP synthesis coupled electron transport; cellular metabolic process; electron transport chain; generation of precursor metabolites and energy; metabolic process; oxidation reduction; respiratory electron transport chain

References:
PMID 2016588, PMID 9278503, PMID 15919996, PMID 16738553, PMID 9205837

Protein: Hydrogenase-4 component B (hyfB, b2482, UniProt P23482)